One subsystem of iSFV_1184, a genome-scale metabolic model of Shigella flexneri 5 str. 8401: 1 reaction.

reaction | equation | compartment | EC | gene rule | PMID
Urocanase | H2O + Urocanate → 4-Imidazolone-5-propanoate | cytosol | 4.2.1.49 | - | - Closed in the default model.

Subsystem: Histidine metabolism